MNXR206284: reaction in the MetaNetX namespace

Reaction: phosphatidate(2-) (MNXM1564049) + H(+) (MNXM1) + choline (MNXM90) = Phosphatidylcholine (MNXM1564056) + H2O (WATER)
Mass and charge balanced.
Compounds:
- phosphatidate(2-) (MNXM1564049; vmhM:pa_hs), C5H5O8P*2, charge -2, SMILES [*]C(=O)OCC(COP(=O)([O-])[O-])OC([*])=O
- H(+) (MNXM1; mnx:PROTON), H, charge 1, SMILES [H+]
- choline (MNXM90; chebi:15354), C5H14NO, charge 1, SMILES C[N+](C)(C)CCO
- Phosphatidylcholine (MNXM1564056; vmhM:pchol_hs), C10H18NO8P*2, charge 0, SMILES [*]C(=O)OCC(COP(=O)([O-])OCC[N+](C)(C)C)OC([*])=O
- H2O (WATER; mnx:WATER), H2O, charge 0, SMILES [H]O[H]

The same reaction in each source database:
- VMH PCHOLP_hs: Water + Phosphatidylcholine => h + phosphatidate(2-) + Choline
- VMH PCHOLPg_hs: Water + Phosphatidylcholine => h + Choline + phosphatidate(2-)
- VMH PCHOLPm_hs: Water + Phosphatidylcholine => h + phosphatidate(2-) + Choline
- VMH PCHOLPr_hs: Water + Phosphatidylcholine => h + Choline + phosphatidate(2-)
